Regulon: Phr regulon
Species: Thermococcus gammatolerans EJ3
Database: RegPrecise 3
Biological process: Heat shock response
Regulator family: ArsR
Regulator locus tag: TGAM_0854
Regulog: Phr - Thermococcales
Regulator type: Transcription factor
Regulation mode: repressor
Size: 17 genes in 13 operons
Method: comparative genomics reconstruction; positions are relative to the first gene's start codon

Regulated operons:
Operon phr
  Site: TTTTCTAACATTAAGTTAGTAAG at -41 (score 5.5)
  phr (TGAM_0854): Heat shock response regulator Phr, ArsR family
Operon pfdA-pfdB
  Site: TTTAAATACAAAAGGTAACTAAA at -25 (score 6.1)
  pfdA (TGAM_1373): Prefoldin, alpha subunit
  pfdB (TGAM_1374): Prefoldin, beta subunit
Operon PF1931-PF1932
  Site: AATGGTAACTAAAAGTTACTAAA at -36 (score 5)
  PF1931 (TGAM_0280): RecA-superfamily ATPase
  PF1932 (TGAM_0281): Conserved hypothetical protein
Operon PF1050
  Site: TTTAGTTACCTTTTGTATTTAAA at -72 (score 6.1)
  PF1050 (TGAM_1372): Conserved hypothetical protein
Operon PF0239
  Site: TTTAGTAACAATTCTTTAGGATA at -42 (score 4.6)
  PF0239 (TGAM_0090): Conserved hypothetical protein
Operon PF0015-PF0014
  Site: TTTAATAACCTTTTGGAAATAAA at -43 (score 5.9)
  PF0015 (TGAM_0133): Predicted chaperone
  PF0014 (TGAM_0132): Conserved hypothetical protein
Operon PF0624
  Site: TTTATATACTCTGGGTTACTAAA at -55 (score 5.6)
  PF0624 (TGAM_0933): Conserved hypothetical protein
Operon impD
  Site: TTTATTAACCTGAGTTAACTAAA at -89 (score 5.6)
  impD (TGAM_0730): Inosine monophosphate dehydrogenase
Operon tip49
  Site: TTTAGTTACCTTTGGATAGATTA at -48 (score 4.8)
  tip49 (TGAM_1545): TBP-interacting protein TIP49
Operon hsp20-vat
  Sites: TTTAGTCACCTTTTGTATGGTAA at -99 (score 5); TTTAGTAACTACTGGTAACCAAA at -50 (score 5.9)
  hsp20 (TGAM_1688): Small heat shock protein 20
  vat (TGAM_1689): ATPase, AAA+ family
Operon PF1488
  Site: TTTAATAACAAAAGGTGATCAAA at -23 (score 6)
  PF1488 (TGAM_0505): Conserved hypothetical protein
Operon PF1291
  Site: TTTAGTTTCTTTAGGTAAGAAAA at -38 (score 5.8)
  PF1291 (TGAM_1955): Putative metallophosphoesterase
Operon PF1042
  Site: TTTAAGAACAAAAAGTAACTAAA at -33 (score 6)
  PF1042 (TGAM_1491): Conserved hypothetical protein (Have distant homology to the Chromosome partition protein Smc)
